Determinants of RPA megafoci localization to the nuclear periphery in response to replication stress
Determinants of RPA megafoci localization to the nuclear periphery in response to replication stress. Seong Min Kim, et al. G3 (Bethesda). 2022 Jul;12(7):jkac116. PMC9258583, F8

Replication stress in mcm4-dg that allows evasion of checkpoint has distinct RPA foci phenotype. Resection and repair machinery and FPC contribute to megafoci RPA formation. Swr1/Ino80 pathway also contributes to megafoci formation and is required to bring megafoci RPA to the nuclear periphery. Repair proteins like Ku70, Crb2, Rad51, Rad54, and Rad26 are recruited to RPA foci. Cds1 contributes to cell division especially in cells that are depleted of Mcm4 during early S phase.

Text mining of the figure suggests these Homo sapiens genes: CRB2, RAD51, CDS1, MUS81, INO80
Text mining of the figure suggests these Mus musculus genes: Crb2, Rad51, Cds1, Mus81, Ino80
